One subsystem of OptFlux repository model iCyj826, a genome-scale metabolic model of an organism that the file does not name: 55 reactions and 52 genes.
The model file names no subsystems; reactions are grouped by the subsystem or pathway that their identifiers have in BiGG, VMH, KEGG or MetaCyc, so a group may be only a fragment of its pathway.

reaction | equation | compartment | EC | gene rule | PMID
ATP:AMP phosphotransferase | ATP + AMP <-> 2 ADP | cytosol | 2.7.4.3 | Cyan7822_5045 | -
5'-nucleotidase (AMP) | H2O + AMP -> H+ + Phosphate + Adenosine | cytosol | 3.1.3.5 | (Cyan7822_2183 or Cyan7822_2288) and (Cyan7822_3744) | -
Adenosine aminohydrolase | H2O + H+ + Adenosine -> NH3 + Inosine | cytosol | 3.5.4.4 | Cyan7822_2885 | -
Adenosine ribohydrolase | H2O + Adenosine -> Adenine + D-Ribose | cytosol | 3.2.2.1 | Cyan7822_2289 | -
AMP:pyrophosphate phosphoribosyltransferase | Adenine + PRPP -> PPi + AMP | cytosol | 2.4.2.7 | Cyan7822_4271 | -
ATP:nucleoside-diphosphate phosphatransferase | ATP + GDP <-> ADP + GTP | cytosol | 2.7.4.6 | Cyan7822_1362 | -
ATP:GTP 3'-pyrophosphotransferase | ATP + GTP -> AMP + Guanosine 5'-triphosphate,3'-diphosphate | cytosol | 2.7.6.5 | Cyan7822_5363 | -
Guanosine 3'-diphosphate 5'-triphosphate 5'-phosphohydrolase | H2O + Guanosine 5'-triphosphate,3'-diphosphate <-> H+ + Phosphate + Guanosine 3',5'-bis(diphosphate) | cytosol | 3.6.1.11, 3.6.1.40 | Cyan7822_0815 | -
Guanosine-3',5'-bis(diphosphate) 3'-pyrophosphohydrolase | H2O + Guanosine 3',5'-bis(diphosphate) -> PPi + GDP | cytosol | 3.1.7.2 | Cyan7822_5363 | -
ADPribose ribophosphohydrolase | H2O + ADPribose -> 2 H+ + AMP + ribose-5-phosphate | cytosol | 3.6.1.13 | Cyan7822_1543 or Cyan7822_4196 | -
5-Phosphoribosylamine:pyrophosphate phosphoribosyltransferase | H2O + L-Glutamine + PRPP -> L-Glutamate + PPi + 5-Phosphoribosylamine | cytosol | 2.4.2.14 | Cyan7822_1866 | -
5-Phospho-D-ribosylamine:glycine ligase (ADP-forming) | ATP + Glycine + 5-Phosphoribosylamine -> H+ + ADP + Phosphate + GAR | cytosol | 6.3.4.13 | Cyan7822_3237 | -
10-Formyltetrahydrofolate:5'-phosphoribosylglycinamide | 10-Formyltetrahydrofolate + GAR <-> H+ + Tetrahydrofolate + N-Formyl-GAR | cytosol | 2.1.2.2 | Cyan7822_3511 | -
10-Formyltetrahydrofolate:5'-phosphoribosyl-5-amino-4- | 10-Formyltetrahydrofolate + AICAR <-> Tetrahydrofolate + FAICAR | cytosol | 2.1.2.3 | Cyan7822_4968 | -
IMP 1,2-hydrolase (decyclizing) | H2O + IMP <-> FAICAR | cytosol | 3.5.4.10 | Cyan7822_4968 | -
5'-Phosphoribosylformylglycinamide:L-glutamine amido-ligase | H2O + ATP + L-Glutamine + N-Formyl-GAR -> L-Glutamate + H+ + ADP + Phosphate + 5'-Phosphoribosylformylglycinamidine | cytosol | 6.3.5.3 | Cyan7822_1863 and Cyan7822_5194 and Cyan7822_5193 | -
2-(Formamido)-N1-(5-phosphoribosyl)acetamidine cyclo-ligase | ATP + 5'-Phosphoribosylformylglycinamidine -> H+ + ADP + Phosphate + AIR | cytosol | 6.3.3.1 | Cyan7822_5601 | -
5'-nucleotidase (IMP) | H2O + IMP -> H+ + Phosphate + Inosine | cytosol | 3.1.3.5 | (Cyan7822_2183 or Cyan7822_2288) and (Cyan7822_3744) | -
IMP:NAD+ oxidoreductase | H2O + NAD + IMP -> NADH + H+ + XMP | cytosol | 1.1.1.205 | Cyan7822_0720 | -
Xanthosine-5'-phosphate:ammonia ligase (AMP-forming) | NH3 + ATP + XMP -> H+ + PPi + AMP + GMP | cytosol | 6.3.5.2 | Cyan7822_3098 | -
ATP:(d)GMP phosphotransferase | ATP + GMP -> ADP + GDP | cytosol | 2.7.4.8 | Cyan7822_0099 | -
5'-nucleotidase (GMP) | H2O + GMP -> H+ + Phosphate + Guanosine | cytosol | 3.1.3.5 | (Cyan7822_2183 or Cyan7822_2288) and (Cyan7822_3744) | -
Xanthosine-5'-phosphate:L-glutamine amido-ligase (AMP-forming) | H2O + ATP + L-Glutamine + XMP -> L-Glutamate + H+ + PPi + AMP + GMP | cytosol | 6.3.5.2 | Cyan7822_3098 | -
5'-nucleotidase (XMP) | H2O + XMP -> H+ + Phosphate + Xanthosine | cytosol | 3.1.3.5 | (Cyan7822_2183 or Cyan7822_2288) and (Cyan7822_3744) | -
IMP:L-aspartate ligase (GDP-forming) | L-Aspartate + GTP + IMP -> 2 H+ + Phosphate + GDP + Adenylosuccinate | cytosol | 6.3.4.4 | Cyan7822_1156 | -
N6-(1,2-Dicarboxyethyl)AMP AMP-lyase | Adenylosuccinate <-> AMP + Fumarate | cytosol | 4.3.2.2 | Cyan7822_5025 | -
1-(5'-Phosphoribosyl)-5-amino-4-(N-succinocarboxamide)-imidazole | SAICAR <-> Fumarate + AICAR | cytosol | 4.3.2.2 | Cyan7822_5025 | -
5-formaminoimidazole-4-carboxamide-1-beta-D-ribofuranosyl | ATP + Formate + AICAR -> ADP + Phosphate + FAICAR | cytosol | 6.3.4.- | Cyan7822_3428 | -
GMP:pyrophosphate phosphoribosyltransferase | PRPP + Guanine -> PPi + GMP | cytosol | 2.4.2.7 | Cyan7822_4271 | -
ATP:AMP phosphotransferase | ATP + dAMP <-> ADP + dADP | cytosol | 2.7.4.11 | Cyan7822_5045 | -
ATP:nucleoside-diphosphate phosphatransferase | ATP + dADP <-> ADP + dATP | cytosol | 2.7.4.6 | Cyan7822_1362 | -
5'-nucleotidase (dAMP) | H2O + dAMP -> H+ + Phosphate + Deoxyadenosine | cytosol | 3.1.3.5 | (Cyan7822_2183 or Cyan7822_2288) and (Cyan7822_3744) | -
Deoxyadenosine aminohydrolase | H2O + H+ + Deoxyadenosine -> NH3 + Deoxyinosine | cytosol | 3.5.4.4 | Cyan7822_2885 | -
ATP:nucleoside-diphosphate phosphatransferase | ATP + dIDP <-> ADP + dITP | cytosol | 2.7.4.6 | Cyan7822_1362 | -
1-(5-Phosphoribosyl)-5-amino-4-carboxyimidazole:L-aspartate ligase | L-Aspartate + ATP + 5'-Phosphoribosyl-4-carboxy-5-aminoimidazole <-> H+ + ADP + Phosphate + SAICAR | cytosol | 6.3.2.6 | Cyan7822_4267 | -
Ribonucleotide reductase: ADP | ADP + trdrd -> H2O + trdox + dADP | cytosol | 1.17.4.1 | Cyan7822_1445 and Cyan7822_1447 | -
Ribonucleotide reductase: GDP | GDP + trdrd -> H2O + trdox + dGDP | cytosol | 1.17.4.1 | Cyan7822_1445 and Cyan7822_1447 | -
ATP:nucleoside-diphosphate phosphatransferase | ATP + dGDP <-> ADP + dGTP | cytosol | 2.7.4.6 | Cyan7822_1362 | -
2'-Deoxyguanosine 5'-triphosphate pyrophosphohydrolase | H2O + dGTP -> H+ + PPi + dGMP | cytosol | 3.6.1.19 | Cyan7822_3000 | -
5'-nucleotidase (dGMP) | H2O + dGMP -> H+ + Phosphate + Deoxyguanosine | cytosol | 3.1.3.5 | (Cyan7822_2183 or Cyan7822_2288) and (Cyan7822_3744) | -
ATP:(d)GMP phosphotransferase | ATP + dGMP <-> ADP + dGDP | cytosol | 2.7.4.8 | Cyan7822_0099 | -
ADP:ATP adenylyltransferase | ATP + ADP -> H+ + Phosphate + AppppA | cytosol | 2.7.7.53 | Cyan7822_5252 | -
ATP pyrophosphohydrolase | H2O + ATP -> H+ + PPi + AMP | cytosol | 3.6.1.8 | Cyan7822_3000 | -
Guanosine 5'-triphosphate pyrophosphohydrolase | H2O + GTP -> H+ + PPi + GMP | cytosol | 3.6.1.19 | Cyan7822_3000 | -
ATP phosphohydrolase (protein-secreting) | H2O + ATP -> H+ + ADP + Phosphate | cytosol | 3.6.3.3 | Cyan7822_0093 or Cyan7822_1967 or Cyan7822_4010 or Cyan7822_4242 | -
GTP pyrophosphate-lyase (cyclizing) | GTP -> PPi + cGMP | cytosol | 4.6.1.1 | Cyan7822_0177 or Cyan7822_1799 or Cyan7822_2237 or Cyan7822_3591 or Cyan7822_4255 or Cyan7822_1779 | -
ATP pyrophosphate-lyase (cyclizing) | ATP -> PPi + cAMP | cytosol | 4.6.1.1 | Cyan7822_0177 or Cyan7822_1799 or Cyan7822_2237 or Cyan7822_3591 or Cyan7822_4255 or Cyan7822_1779 | -
1-(5-Phospho-D-ribosyl)-5-amino-4-imidazolecarboxylate carboxy-lyase | H+ + 5'-Phosphoribosyl-4-carboxy-5-aminoimidazole -> CO2 + AIR | cytosol | 4.1.1.21 | (Cyan7822_1306) and (Cyan7822_3129) | -
Guanine aminohydrolase | H2O + H+ + Guanine -> NH3 + XAN | cytosol | 3.5.4.3 | Cyan7822_1886 | -
XMP:pyrophosphate phosphoribosyltransferase | PRPP + XAN -> PPi + XMP | cytosol | 2.4.2.22 | Cyan7822_2099 | -
Urea amidohydrolase | H2O + 2 H+ + Urea -> 2 NH3 + CO2 | cytosol | 3.5.1.5 | (Cyan7822_2693) and (Cyan7822_2694) and (Cyan7822_2699) | -
ATP:carbamate phosphotransferase | NH3 + ATP + CO2 <-> H+ + ADP + Carbamoylphosphate | cytosol | 2.7.2.2 | Cyan7822_3387 | -
ATP:adenylylsulfate 3'-phosphotransferase | ATP + APS -> H+ + ADP + 3-phosphoadenylylsulfate | cytosol | 2.7.1.25 | Cyan7822_2207 | -
ATP:sulfate adenylyltransferase | H+ + ATP + Sulfate -> PPi + APS | cytosol | 2.7.7.4 | Cyan7822_5222 and Cyan7822_0104 | -
APS:ATP adenylyltransferase | ATP + APS -> AppppA + Sulfate | cytosol | 2.7.7.53 | Cyan7822_5252 | -

Subsystem: Purine metabolism